Equation: L-phenylalanyl-tRNA(Phe) + L-leucyl-tRNA(Leu) = cyclo(L-phenylalanyl-L-leucyl) + tRNA(Phe) + tRNA(Leu) + H(+)
Left side:
- L-phenylalanyl-tRNA(Phe): GENERIC:9699; reactive part 3'-(L-phenylalanyl)adenylyl group (CHEBI:78531)
- L-leucyl-tRNA(Leu): GENERIC:9622; reactive part 3'-(L-leucyl)adenylyl group (CHEBI:78494)
Right side:
- cyclo(L-phenylalanyl-L-leucyl): CHEBI:71608; formula C15H20N2O2, charge 0; SMILES CC(C)C[C@@H]1NC(=O)[C@H](Cc2ccccc2)NC1=O
- tRNA(Phe): GENERIC:9668; reactive part AMP 3'-end residue (CHEBI:78442)
- tRNA(Leu): GENERIC:9613; reactive part AMP 3'-end residue (CHEBI:78442)
- H(+) [hydron]: CHEBI:15378; formula H, charge 1; SMILES [H+]
Reaction SMILES (left to right): *P(=O)([O-])OC[C@H]1O[C@@H](N2C=NC3=C2N=CN=C3N)[C@H](O)[C@@H]1OC(=O)[C@@H](N)CC1=CC=CC=C1.*P(=O)([O-])OC[C@H]1O[C@@H](N2C=NC3=C(N)N=CN=C32)[C@H](O)[C@@H]1OC(=O)[C@@H]([NH3+])CC(C)C>>CC(C)C[C@@H]1NC(=O)[C@H](CC2=CC=CC=C2)NC1=O.*P(=O)([O-])OC[C@H]1O[C@@H](N2C=NC3=C(N)N=CN=C32)[C@H](O)[C@@H]1O.*P(=O)([O-])OC[C@H]1O[C@@H](N2C=NC3=C(N)N=CN=C32)[C@H](O)[C@@H]1O.[H+]
Status: approved, chemically balanced.

Enzymes curated in Swiss-Prot (1 proteins, 1 organisms):
- Streptomyces noursei (Streptomyces albulus): albC (Q8GED7; experimental; PMID:19430487)

Literature: PMID:21296757, PMID:19430487

Enzyme classification: EC 2.3.2.20, cyclo(L-leucyl-L-phenylalanyl) synthase
Cross-references: KEGG R10334; MetaCyc RXN-14335
Rhea entry RHEA:50940.
